Proposed mechanism of TAAR1’s role in modulating dopamine (DA) transmission fluctuations induced by cocaine
Interaction Between the Trace Amine-Associated Receptor 1 and the Dopamine D2 Receptor Controls Cocaine’s Neurochemical Actions. Aman Asif-Malik, et al. Sci Rep. 2017;7:13901. PMC5655641, F6

Proposed mechanism of TAAR1’s role in modulating dopamine (DA) transmission fluctuations induced by cocaine. Cocaine blocks dopamine transporter (DAT) function and thus inhibits DA reuptake by binding to the DAT (1). The DA D2 receptor is a G-protein-coupled receptor, which, when attached to TAAR1 can form a heteromeric complex. This complex potentiates DA D2 receptor-mediated pre-synaptic autoinhibition and inhibits DA D2 receptor-mediated post-synaptic signalling. As a sentinel system, TAAR1 is sensitive to shifts in DA concentrations and promotes DA homeostasis (2). Sumanirole, a DA D2 receptor agonist causes a similar inhibition of cocaine-induced changes in DA uptake (3) and the antagonist L-741,626 potentiates cocaine-induced effects on DA clearance (4). DA D2 receptor stimulation activates GSK-3 β-arrestin2-dependent pathway (5) and the TAAR1/DA D2 receptor heteromeric complex inhibits GSK-3 through the same pathway (6). Thus, inhibiting GSK-3 with SB631736 activates AKT, which is bound to D2/DAT complex, increasing DA reuptake (7).

Candidate Homo sapiens genes, from OCR of the figure and alias matching: AKT2, AKT3, AKT1, GSK3B, GSK3A
